Revised biosynthetic pathway for pseudouridimycin
Blocks in the pseudouridimycin pathway unlock hidden metabolites in the Streptomyces producer strain. Marianna Iorio, et al. Sci Rep. 2021;11:5827. PMC7955054, F3

Revised biosynthetic pathway for pseudouridimycin. (a) PUM BGC, with established role for PumF. (b) Proposed pathway. Enzymes and intermediates reported within brackets have not been experimentally determined. X = H or PO3H2. Phosphorylation can be introduced by PumH after PU formation and before Gln addition. See text for abbreviations.
